Organism: Homo sapiens
Source: DisGeNet, disease

Members (5):
- AGPAT2, BSCL2, CAV1, FOS, PPARG

Category: Familial generalized lipodystrophy